Organism: Solanum lycopersicum
Source: GreenCells
Tissue: shoot apex

Published markers (16):
- HO1 (heme oxygenase 1):  -
- HO2 (heme oxygenase 2):  -
- LOC101243873 (aquaporin NIP6-1):  -
- LOC101244210 (probable aquaporin NIP5-1-like):  -
- LOC101245940 (low affinity sulfate transporter 3):  -
- LOC101246241 (sulfate transporter 1.3):  -
- LOC101246598 (aquaporin NIP1-1):  -
- LOC101248282 (probable sulfate transporter 3.4):  -
- LOC101254354 (aquaporin NIP1-1-like):  -
- LOC101254674 (protein GLUTAMINE DUMPER 2):  -
- LOC101263108 (uncharacterized LOC101263108):  -
- LOC101265448 (protein GLUTAMINE DUMPER 2):  -
- LOC101267799 (sulfate transporter 2.1-like):  -
- LOC101268125 (protein GLUTAMINE DUMPER 2):  -
- LOC104645215 (protein GLUTAMINE DUMPER 5-like):  -
- Solyc05g007980.3:  -

Cell type: Vascular subtype, shoot apex
